Regulon: AdaA regulon
Organism: Paenibacillus sp. JDR-2
Source: RegPrecise 3
Regulator type: Transcription factor
Regulation mode: activator
Size: 4 genes in 2 operons
Method: comparative genomics reconstruction; positions are relative to the first gene's start codon
Biological process: DNA alkylation response
Regulator family: AraC
Regulator locus tag: Pjdr2_5363
Regulog: AdaA - Bacillales

Regulated operons:
- adaA-adaB. Site: TTTcGtaA-(0)-TCTTGCgc at -83 (score 1.7). Genes: adaA (Pjdr2_5363): Methylphosphotriester-DNA alkyltransferase / Transcriptional regulator of adaptative response to DNA alkylation, AraC/XylS family; adaB (Pjdr2_5364): Methylated-DNA--protein-cysteine methyltransferase (EC 2.1.1.63).
- alkA-Pjdr2_5361. Site: gcGCAAGA-(0)-TtaCgAAA at -84 (score -1.8). Genes: alkA (Pjdr2_5362): DNA-3-methyladenine glycosylase II (EC 3.2.2.21); Pjdr2_5361: Short-chain dehydrogenase/reductase.
